# magnesium dechelatase (3-hydroxy-3-methylglutaryl-CoA transporter, ?, UniProt Z0Z000)

Organism: not recorded

## Reactions catalysed
chlorophyllide a  + 2 Hydrogen Ion => pheophorbide a + Magnesium

## Function
3-hydroxy-3-methylglutaryl-CoA transporter is a predicted transporter localized to the mitochondria inner membrane that is theorized to import 3-hydroxy-3-methylglutaryl-CoA into the mitochondrial matrix from the cytosol.